# PRMT5

Organism: Mus musculus
Source: iPTMnet
Note: the organism is that of the substrates

Substrates (methylation sites) (2):
- Piwil1 (piwi-like RNA-mediated gene silencing 1): R14 (UniProt); R371 (UniProt); R49 (UniProt); PMID 19584108
- Piwil2 (piwi-like RNA-mediated gene silencing 2): R74 (UniProt); R95 (UniProt); PMID 19465913, 19584108
